A human disease entry

[Genes]
MYH9 (myosin heavy chain 9)

[Pathways]
Vascular smooth muscle contraction (hsa04270)
Regulation of actin cytoskeleton (hsa04810)
Tight junction (hsa04530)

Name of this disease: May-Hegglin anomaly
KEGG disease H02051
Category: Cardiovascular disease

The May-Hegglin anomaly (MHA) is a rare autosomal dominant disease characterized by neutrophils with abnormal cytoplasmic inclusions, large platelets, and variable thrombocytopenia. It has been suggested that mutations in MYH9 result in this disease.

[Parent group]
MYH9-related disease
Macrothrombocytopenia

[Classification]
Human diseases in ICD-11 classification > 04 Diseases of the immune system > Immune system disorders involving white cell lineages > 4B0Y  Other specified immune system disorders involving white cell lineages

[Cross-references]
ICD-11: 4B0Y
OMIM: 155100

[References]
Seri M et al. Mutations in MYH9 result in the May-Hegglin anomaly, and Fechtner and Sebastian syndromes. The May-Heggllin/Fechtner Syndrome Consortium. Nat Genet 26:103-5 (2000) doi:10.1038/79063
Untanu RV and Vajpayee N. May Hegglin Anomaly StatPearls (2020)
